# zen (zerknullt)

Organism: Drosophila melanogaster
Source: DroID transcription factor to gene interactions

Targets from REDfly-18-JAN-11 (6):
- Ance (Angiotensin converting enzyme)
- C15 (C15)
- en (engrailed)
- PCNA (Proliferating cell nuclear antigen)
- PolA1 (DNA polymerase alpha subunit 1)
- Ubx (Ultrabithorax)
